Organism: Nicotiana sylvestris (Wood tobacco) (South American tobacco)

Sub-pathway: spermidine from putrescine
Step 1 of 1: Spermidine synthase, UniProt O48660, EC 2.5.1.16
  S-adenosyl 3-(methylsulfanyl)propylamine + putrescine = S-methyl-5'-thioadenosine + spermidine + H(+) [RHEA:12721]

Pathway: spermidine biosynthesis (amine and polyamine biosynthesis) in Nicotiana sylvestris (Wood tobacco) (South American tobacco).
